Dimethylallyl diphosphate biosynthesis in Dehalococcoides mccartyi (strain CBDB1)

Class: Isoprenoid biosynthesis

Sub-pathway: dimethylallyl diphosphate from (2E)-4-hydroxy-3-methylbutenyl diphosphate
Step 1 of 1: 4-hydroxy-3-methylbut-2-enyl diphosphate reductase, gene ispH (cbdbA1294), UniProt Q3ZYL6, EC 1.17.7.4
  isopentenyl diphosphate + 2 oxidized [2Fe-2S]-[ferredoxin] + H2O = (2E)-4-hydroxy-3-methylbut-2-enyl diphosphate + 2 reduced [2Fe-2S]-[ferredoxin] + 2 H(+) [RHEA:24488]
  dimethylallyl diphosphate + 2 oxidized [2Fe-2S]-[ferredoxin] + H2O = (2E)-4-hydroxy-3-methylbut-2-enyl diphosphate + 2 reduced [2Fe-2S]-[ferredoxin] + 2 H(+) [RHEA:24825]
  Cofactors: [4Fe-4S] cluster
  Evidence for the pathway: by sequence model
